# HrcA regulon

Organism: Cyanothece sp. ATCC 51142
Source: RegPrecise 3
Regulator type: Transcription factor
Regulation mode: repressor
Size: 4 genes in 3 operons
Method: comparative genomics reconstruction; positions are relative to the first gene's start codon

Regulated operons:
- groEL2. Site: TTAGCACTC-(9)-GAGTGCTAA at -114 (score 10.2). Genes: groEL2 (cce_3330): Heat shock protein 60 family chaperone GroEL.
- SYNPCC7002_A0107. Site: TTAGCACTC-(9)-AAGTGCTAA at -108 (score 9.4). Genes: SYNPCC7002_A0107 (cce_0796): Conserved hypothetical protein.
- groES-groEL. Site: TTAGCACTC-(9)-GAGTGCTAA at -79 (score 10.2). Genes: groES (cce_1343): Heat shock protein 60 family co-chaperone GroES; groEL (cce_1344): Heat shock protein 60 family chaperone GroEL.

Biological process: Heat shock response
Effector: Heat shock
Regulator family: HrcA
Regulator locus tag: cce_1388
Regulog: HrcA - Cyanobacteria
